Organism: Campylobacter jejuni (strain RM1221)

Member: Flavin-dependent thymidylate synthase, gene thyX (CJE0026), UniProt Q5HXD2, EC 2.1.1.148
  dUMP + (6R)-5,10-methylene-5,6,7,8-tetrahydrofolate + NADPH + H(+) = dTMP + (6S)-5,6,7,8-tetrahydrofolate + NADP(+) [RHEA:29043]
  Cofactors: FAD
  Function: Catalyzes the reductive methylation of 2'-deoxyuridine-5'-monophosphate (dUMP) to 2'-deoxythymidine-5'-monophosphate (dTMP) while utilizing 5,10-methylenetetrahydrofolate (mTHF) as the methyl donor, and NADPH and FADH(2) as the reductant.
  Evidence for the pathway: by sequence model

Pathway: dTTP biosynthesis (pyrimidine metabolism) in Campylobacter jejuni (strain RM1221).
